Reaction: 2 H(+) (MNXM1) + 2 Cytochrome c2 (MNXM731962) + H2O2 (MNXM732620) = 2 Cytochrome c3 (MNXM731953) + 2 H2O (WATER)
Mass and charge balanced.
Compounds:
- H(+) (MNXM1; mnx:PROTON), H, charge 1, SMILES [H+]
- Cytochrome c2 (MNXM731962; seedM:cpd00110), C42H42FeN8O8S2*4, charge -2, SMILES [*]NC(=O)[C@H](CSC(C)C1=C(C)C2=N/C1=C\C1=C(C)C(CCC(=O)[O-])=C3/C=C4\N=C(/C=C5/C(C)=C(C(C)SC[C@H](NC([*])=O)C(=O)N[*])/C(=C/2)N5[Fe]N13)C(C)=C4CCC(=O)[O-])NC([*])=O
- H2O2 (MNXM732620; chebi:16240), H2O2, charge 0, SMILES [H]OO[H]
- Cytochrome c3 (MNXM731953; seedM:cpd00109), C42H42FeN8O8S2*4, charge -1, SMILES [*]NC(=O)[C@H](CSC(C)C1=C(C)C2=N/C1=C\C1=C(C)C(CCC(=O)[O-])=C3/C=C4\N=C(/C=C5/C(C)=C(C(C)SC[C@H](NC([*])=O)C(=O)N[*])/C(=C/2)N5[Fe+]N13)C(C)=C4CCC(=O)[O-])NC([*])=O
- H2O (WATER; mnx:WATER), H2O, charge 0, SMILES [H]O[H]

The same reaction in each source database:
- ModelSEED: H2O2 + 2 H+ + 2 Cytochrome c2+ = 2 H2O + 2 Cytochrome c3+

Names: ferrocytochrome-c:hydrogen-peroxide oxidoreductase; Cytochrome c peroxidase; Cytochromecperoxidase; Ferrocytochrome-c:hydrogen-peroxide oxidoreductase; R00017; Cytochrome c peroxidase, mitochondrial; CCP2m; cytochrome-c peroxidase
EC numbers: 1.11.1.5 (cytochrome-c peroxidase)
Source identifiers: ModelSEED rxn00014, ModelSEED rxn30356
MetaNetX MNXR151655
